Schematic diagram of the molecular mechanism of PEDV hijacking CD4+ T cells for migration to the intestinal mucosa
In vivo investigation of PEDV transmission via nasal
infection: mechanisms of CD4+ T-cell-mediated intestinal
infection. Qiu Zhong, et al. J Virol. 2025 Apr;99(4). PMC12020991, F9

The schematic diagram of the molecular mechanism of PEDV hijacking CD4+ T cells for migration to the intestinal mucosa. In previous studies, we have preliminarily elucidated that PEDV can be transmitted through the air and invade nasal mucosa by utilizing submucosal DCs. Subsequently, PEDV-carrying DCs allow the virus to be transferred to peripheral blood T cells via the virological synapse. In our present study, we discovered that the virus primarily enters CD4+ T cells. Afterward, PEDV establishes latent infection in CD4+ T cells and promotes their homing to the small intestine by upregulating the expression of the small intestinal homing receptor integrin α4β7 on these cells. Furthermore, the virus induces microfilament skeleton rearrangement in CD4+ T cells by activating the integrin α4β7-Rho-GTPases-Cofilin signaling pathway, facilitating the formation of cellular pseudopodia. This allows the cells to migrate through post-capillary venules in lymphatic tissue to the lamina propria of the intestinal mucosa and ultimately delivers the virus to intestinal epithelial cells

Text mining of the figure suggests these Homo sapiens genes: MADCAM1, RAC1, CDC42
